Pathway: glyoxylate cycle
Organism: Mycolicibacterium gilvum (strain PYR-GCK) (Mycobacterium gilvum (strain PYR-GCK))

Class: Carbohydrate metabolism

Sub-pathway: (S)-malate from isocitrate
Step 2 of 2: Malate synthase G, gene glcB (Mflv_3367), UniProt A4TAC4, EC 2.3.3.9
  glyoxylate + acetyl-CoA + H2O = (S)-malate + CoA + H(+) [RHEA:18181]
  Cofactors: Mg(2+)
  Location: Cytoplasm
  Evidence for the pathway: by sequence model
